MNXR112713: 5-carboxyvanillate 5-carboxy-lyase (vanillate-forming)

Reaction: CO2 (MNXM13) + H(+) (MNXM1) + vanillate (MNXM982) = 5-Carboxyvanillic acid (MNXM6916)
Mass and charge balanced.
Compounds:
- CO2 (MNXM13; chebi:16526), CO2, charge 0, SMILES O=C=O
- H(+) (MNXM1; mnx:PROTON), H, charge 1, SMILES [H+]
- vanillate (MNXM982; chebi:16632), C8H7O4, charge -1, SMILES COC1=C(O)C=CC(C(=O)[O-])=C1
- 5-Carboxyvanillic acid (MNXM6916; chebi:81684), C9H8O6, charge 0, SMILES COC1=C(O)C(C(=O)O)=CC(C(=O)O)=C1
EC numbers: 4.1.1

The same reaction in each source database:
- KEGG R09278 (5-carboxyvanillate 5-carboxy-lyase (vanillate-forming)): 5-Carboxyvanillic acid <=> Vanillate + CO2
- MetaCyc RXN-10897: 5-carboxyvanillate + H+ => vanillate + CO2
- ModelSEED rxn16138 (5-carboxyvanillate 5-carboxy-lyase (vanillate-forming); 5-carboxyvanillate decarboxylase; R09278): H+ + 5-Carboxyvanillic acid = CO2 + Vanillate
